Data on one enzyme class from the literature (BRENDA) (part 3 of 4)
Reaction: ATP + oxaloacetate = ADP + phosphoenolpyruvate + CO2
Natural substrates and products in Megathyrsus maximus: ATP + oxaloacetate <=> ADP + phosphoenolpyruvate + CO2 (gluconeogenesis and anaplerotic reactions) [Lea 2001]; ATP + oxaloacetate <=> ADP + phosphoenolpyruvate + CO2 [Chen 2002]; ATP + oxaloacetate <=> ADP + phosphoenolpyruvate + CO2 (carbon and nitrogen metabolism) [Walker 1999]
Substrates and products in Megathyrsus maximus: ATP + oxaloacetate <=> ADP + phosphoenolpyruvate + CO2 [Lea 2001, Walker 1999]
Metals and ions in Megathyrsus maximus: Mn2+ (absolute requirement) [Lea 2001]; Mg2+ (at physiological concentrations enzyme has a requirement for Mg2+) [Chen 2002]; Mn2+ (totally dependent on) [Chen 2002]
Inhibitors (-) in Megathyrsus maximus: D-fructose 1,6-bisphosphate [Lea 2001]; D-fructose 6-phosphate [Lea 2001]; dihydroxyacetone phosphate [Lea 2001]; Glycerate 3-phosphate [Lea 2001]; Mg2+ [Lea 2001]
KM in Megathyrsus maximus: 0.0011 mM for ATP (pH 7.0, 25°C, 5 mM Mn2+, 4 mM Mg2+) [Chen 2002]; 0.0015 mM for ATP (pH 7.0, 25°C, 5 mM Mn2+) [Chen 2002]; 0.02 mM for CO2 (pH 7.0, 25°C) [Chen 2002]; 0.0257 mM for ATP (pH 7.0, 25°C, 0.010 mM Mn2+, 4 mM Mg2+, light) [Chen 2002]; 0.0435 mM for ATP (pH 7.0, 25°C, 0.010 mM Mn2+, 4 mM Mg2+, dark) [Chen 2002]; 0.055 mM for CO2 (pH 7.0, 25°C, 0.010 mM Mn2+, 4 mM Mg2+, light and dark) [Chen 2002]; 0.085 mM for oxaloacetate (pH 7.0, 25°C, 5 mM Mn2+) [Chen 2002]; 0.1 mM for oxaloacetate (pH 7.0, 25°C, 5 mM Mn2+, 4 mM Mg2+) [Chen 2002]; 0.156 mM for oxaloacetate (pH 7.0, 25°C, 0.010 mM Mn2+, 4 mM Mg2+, light) [Chen 2002]; 0.238 mM for CO2 (pH 7.0, 25°C, 5 mM Mn2+, 4 mMM Mg2+) [Chen 2002]; 0.304 mM for oxaloacetate (pH 7.0, 25°C, 0.010 mM Mn2+, 4 mM Mg2+, dark) [Chen 2002]; 0.732 mM for CO2 (pH 7.0, 25°C, 5 mM Mn2+) [Chen 2002]; 1.38 mM for phosphoenolpyruvate (pH 7.0, 25°C, 5 mM Mn2+) [Chen 2002]; 1.67 mM for phosphoenolpyruvate (pH 7.0, 25°C, 5 mM Mn2+, 4 mM Mg2+) [Chen 2002]; 2.1 mM for phosphoenolpyruvate (pH 7.0, 25°C, 0.010 mM Mn2+, 4 mM Mg2+, light) [Chen 2002]; 2.65 mM for phosphoenolpyruvate (pH 7.0, 25°C, 0.010 mM Mn2+, 4 mM Mg2+, dark) [Chen 2002]; 17 mM for ADP (pH 7.0, 25°C, 5 mM Mn2+, 4 mM Mg2+) [Chen 2002]; 18 mM for ADP (pH 7.0, 25°C, 5 mM Mn2+, 4 mM Mg2+) [Chen 2002]; 36 mM for ADP (pH 7.0, 25°C, 0.010 mM Mn2+, 4 mM Mg2+, light) [Chen 2002]; 44 mM for ADP (pH 7.0, 25°C, 0.010 mM Mn2+, 4 mM Mg2+, dark) [Chen 2002]
Localisation in Megathyrsus maximus: cytosol [Lea 2001, Chen 2002, Walker 1999]; nucleus [Walker 1999]
Natural substrates and products in Trypanosoma brucei: under physiological conditions the enzyme is bidirectional and is regulated primarily by mass action [Hunt 1995]; ATP + oxaloacetate <=> ADP + phosphoenolpyruvate + CO2 [Ravanal 2003]
Substrates and products in Trypanosoma brucei: ADP + phosphoenolpyruvate + CO2 -> ATP + oxaloacetate [Hunt 1995]; ATP + oxaloacetate -> ADP + phosphoenolpyruvate + CO2 [Hunt 1995]
Metals and ions in Trypanosoma brucei: Mg2+ (dual cation requirement. Mn2+ is necessary to activate, and Mn2+ or Mg2+ forms the cation-nucleotide complex as the active form of the substrate) [Hunt 1995]; Mn2+ (Km: 0.97 mM) [Hunt 1995]; Mn2+ (dual cation requirement. Mn2+ is necessary to activate, and Mn2+ or Mg2+ forms the cation-nucleotide complex as the active form of the substrate) [Hunt 1995]
Activators (+) in Trypanosoma brucei: 2-oxoglutarate (slight activation of decarboxylation) [Hunt 1995]; fumarate (slight activation of decarboxylation) [Hunt 1995]; malate (slight activation of decarboxylation) [Hunt 1995]; succinate (slight activation of decarboxylation) [Hunt 1995]
Inhibitors (-) in Trypanosoma brucei: ATP (5 mM, inhibition of carboxylation) [Hunt 1995]; quinolinic acid (1 mM, complete inhibition of decarboxylation) [Hunt 1995]
KM in Trypanosoma brucei: 0.0103 mM for ATP [Hunt 1995]; 0.037 mM for oxaloacetate [Hunt 1995]; 0.04 mM for ADP [Hunt 1995]; 0.49 mM for phosphoenolpyruvate [Hunt 1995]; 26 mM for CO2 (CO2 in form of HCO3-) [Hunt 1995]
Specific activity in Trypanosoma brucei: 81.8 µmol/min/mg [Hunt 1995]
Localisation in Trypanosoma brucei: glycosome [Hunt 1995]
Source tissue in Trypanosoma brucei: culture condition:acetate-grown cell [Hunt 1995]; culture condition:ethanol-grown cell [Hunt 1995]; procyclic form [Hunt 1995]
Subunits in Trypanosoma brucei: dimer (2 * 59000, SDS-PAGE) [Hunt 1995]; homodimer [Ravanal 2003]
Molecular weight in Trypanosoma brucei: 59000 Da (2 * 59000, SDS-PAGE) [Hunt 1995]; 115000 Da (gel filtration) [Hunt 1995]
pH optimum in Trypanosoma brucei: 6.9 (carboxylation) [Hunt 1995]; 7.3 (decarboxylation) [Hunt 1995]
Temperature range in Trypanosoma brucei: 20-53 °C (in presence of phosphoenolpyruvate and MnCl2, 50% loss of enzyme activity at 52.5°C) [Ravanal 2003]
Storage in Trypanosoma brucei: -80°C, stable for 3 months [Hunt 1995]
Natural substrates and products in Cucumis sativus: ATP + oxaloacetate <=> ADP + phosphoenolpyruvate + CO2 (gluconeogenesis and anaplerotic reactions) [Lea 2001]; ATP + oxaloacetate <=> ADP + phosphoenolpyruvate + CO2 [Walker 2001]; ATP + oxaloacetate <=> ADP + phosphoenolpyruvate + CO2 (carbon and nitrogen metabolism) [Walker 1999]
Substrates and products in Cucumis sativus: ADP + phosphoenolpyruvate + CO2 -> ATP + oxaloacetate [Walker 1995]; ATP + oxaloacetate <=> ADP + phosphoenolpyruvate + CO2 [Lea 2001, Walker 1999]; ADP + phosphoenolpyruvate + CO2 -> ATP + oxaloacetate (the enzyme may function in the conversion of carbon skeletons to phosphoenolpyruvate, which, depending on the energy requirements of the phloem, is subsequently utilised by either gluconoeogenesis or the Krebs cycle, which both consume protons) [Chen 2004]
Metals and ions in Cucumis sativus: Mn2+ (absolute requirement) [Lea 2001]
Inhibitors (-) in Cucumis sativus: D-fructose 1,6-bisphosphate [Lea 2001]; D-fructose 6-phosphate [Lea 2001]; dihydroxyacetone phosphate [Lea 2001]; Glycerate 3-phosphate [Lea 2001]; Mg2+ [Lea 2001]
Localisation in Cucumis sativus: cytosol [Lea 2001, Walker 2001, Walker 1999]; nucleus [Walker 1999]
Source tissue in Cucumis sativus: cotyledon [Walker 1995]; companion cell (the enzyme is present in the companion cells of the adaxial phloem of minor veins, the internal and external phloem of vascular bundles in petioles and stems, the phloem in roots and the eextra-fascicular phloem in leaves, cotyledons, petioles and stems) [Chen 2004]; flower [Chen 2004]; fruit [Chen 2004]; leaf [Chen 2004]; phloem (the enzyme is present in the companion cells of the adaxial phloem of minor veins, the internal and external phloem of vascular bundles in petioles and stems, the phloem in roots and the eextra-fascicular phloem in leaves, cotyledons, petioles and stems) [Chen 2004]; root (abundance of the enzyme is greatly increased by watering plants with a solution of ammonium chloride at low, but not at high pH) [Chen 2004]; seed [Chen 2004]; stem (abundance of the enzyme is greatly increased by watering plants with a solution of ammonium chloride at low, but not at high pH) [Chen 2004]
Post-translational modification in Cucumis sativus: side-chain modification (the enzyme is reversibly phosphorylated and the phosphorylation process is regulated in vivo by light) [Walker 1995]
Subunits in Cucumis sativus: tetramer (4 * 74000, SDS-PAGE) [Walker 1995]
Molecular weight in Cucumis sativus: 74000 Da (4 * 74000, SDS-PAGE) [Walker 1995]; 400000 Da (the 12 000 Da N-terminal extension is likely to project from the molecule and increase its Stokes radius, gel filtration) [Walker 1995]; 74000 Da (deduced from cDNA, SDS-PAGE) [Lea 2001]
Cloning in Cucumis sativus: cDNA clone [Lea 2001]
Natural substrates and products in Zea mays: ATP + oxaloacetate <=> ADP + phosphoenolpyruvate + CO2 (gluconeogenesis and anaplerotic reactions) [Lea 2001]; ATP + oxaloacetate <=> ADP + phosphoenolpyruvate + CO2 [Walker 2001]; ATP + oxaloacetate -> ADP + phosphoenolpyruvate + CO2 [Wingler 1999]
Substrates and products in Zea mays: ATP + oxaloacetate <=> ADP + phosphoenolpyruvate + CO2 [Lea 2001, Wingler 1999]; ATP + aspartate -> ADP + alanine + CO2 [Wingler 1999]; decarboxylation of aspartate is dependent on the activity of PEPCK [Wingler 1999]
Metals and ions in Zea mays: Mn2+ (absolute requirement) [Lea 2001, Wingler 1999]; Mg2+ (Mg2+ does not substitute for Mn2+, but stimulates aspartate decarboxylation in presence of Mn2+) [Wingler 1999]
Inhibitors (-) in Zea mays: D-fructose 1,6-bisphosphate [Lea 2001]; D-fructose 6-phosphate [Lea 2001]; dihydroxyacetone phosphate [Lea 2001]; Glycerate 3-phosphate [Lea 2001]; Mg2+ [Lea 2001]; 3-Mercaptopicolinic acid [Wingler 1999]
Localisation in Zea mays: cytosol [Lea 2001, Walker 2001, Wingler 1999]
Subunits in Zea mays: hexamer [Lea 2001]
Molecular weight in Zea mays: 62000-64000 Da [Lea 2001]
Stability in Zea mays: instable during isolation [Wingler 1999]
Substrates and products in Salinivibrio costicola: ADP + phosphoenolpyruvate + CO2 -> ATP + oxaloacetate [Salvarrey 1989]
Activators (+) in Salinivibrio costicola: dithiothreitol (activates) [Salvarrey 1989]
Inhibitors (-) in Salinivibrio costicola: Fluorescein mercuric acetate (0.0008 mM, 50% inhibition) [Salvarrey 1989]; iodoacetamide (less than 10% inhibition) [Salvarrey 1989]; NEM (less than 10% inhibition) [Salvarrey 1989]; o-Iodobenzoate (0.2 mM , 50% inhibition) [Salvarrey 1989]; p-chloromercuribenzenesulfonate (0.0025 mM, 50% inhibition) [Salvarrey 1989]; p-chloromercuribenzoate (0.007 mM, 50% inhibition) [Salvarrey 1989]
Ki in Salinivibrio costicola: 0.0008 mM for Fluorescein mercuric acetate [Salvarrey 1989]; 0.0025 mM for p-chloromercuribenzenesulfonate [Salvarrey 1989]; 0.007 mM for p-chloromercuribenzoate [Salvarrey 1989]; 0.2 mM for o-Iodobenzoate [Salvarrey 1989]
KM in Salinivibrio costicola: 17 mM for CO2 (CO2 in form of HCO3-) [Salvarrey 1989]
Subunits in Salinivibrio costicola: monomer (1 * 60000, SDS-PAGE) [Salvarrey 1989]
Molecular weight in Salinivibrio costicola: 57000 Da (gel filtration) [Salvarrey 1989]; 60000 Da (1 * 60000, SDS-PAGE) [Salvarrey 1989]
Thermal stability in Salinivibrio costicola: 30 °C (remaining activity after 214 h: 57% in presence of 20% v/v glycerol, 37% in presence of 1 mM NaCl, 31% in presence of 1 mM KCl, 28% in absence of salts) [Salvarrey 1989]
Stability in Salinivibrio costicola: glycerol, 20% v/v, stabilizes against thermal inactivation at 30°C [Salvarrey 1989]
Substrates and products in Ruminococcus albus: ATP + oxaloacetate <=> ADP + phosphoenolpyruvate + CO2 (product: ADP is the preferred PCK phosphate acceptor) [Asanuma 2009]; GTP + oxaloacetate <=> GDP + phosphoenolpyruvate + CO2 (when ADP is replaced by GDP in the PEP-carboxylating reaction, PCK activity decreases approximately 5fold) [Asanuma 2009]
Cofactors in Ruminococcus albus: ATP (preferred cofactor) [Asanuma 2009]
Metals and ions in Ruminococcus albus: Mg2+ (100% activity in the presence of 10 mM Mg2+) [Asanuma 2009]; Mn2+ (85.3% activity in the presence of 10 mM Mn2+) [Asanuma 2009]; not activated by Co2+, Ni2+, Cu2+, or Zn2+ [Asanuma 2009]
KM in Ruminococcus albus: 0.52 mM for phosphoenolpyruvate (in 50 mM HEPES (pH 7.0)) [Asanuma 2009]; 0.81 mM for ADP (in 50 mM HEPES (pH 7.0)) [Asanuma 2009]; 1.81 mM for oxaloacetate (in 50 mM HEPES (pH 7.0)) [Asanuma 2009]; 1.83 mM for ATP (in 50 mM HEPES (pH 7.0)) [Asanuma 2009]
Molecular weight in Ruminococcus albus: 59430 Da (calculated from amino acid sequence) [Asanuma 2009]
pH optimum in Ruminococcus albus: 7 [Asanuma 2009]
pH range in Ruminococcus albus: 6-8.5 [Asanuma 2009]
pI in Ruminococcus albus: 4.9 (calculated from amino acid sequence) [Asanuma 2009]
Cloning in Ruminococcus albus: His-tagged enzyme is expressed in Escherichia coli BL21(DE3) cells [Asanuma 2009]
Purification in Ruminococcus albus: HiTrap chelating affinity column chromatography and Superdex 200 gel filtration [Asanuma 2009]
Natural substrates and products in Selenomonas ruminantium: ADP + phosphoenolpyruvate + CO2 <=> ATP + oxaloacetate [Asanuma 2001]; ATP + oxaloacetate <=> ADP + phosphoenolpyruvate + CO2 [Asanuma 2001]
Substrates and products in Selenomonas ruminantium: GDP and IDP are no substrates [Asanuma 2001]
Metals and ions in Selenomonas ruminantium: Mg2+ (both Mg2+ and Mn2+ required for maximal activity) [Asanuma 2001]; Mn2+ (both Mn2+ and Mg2+ required for maximal activity) [Asanuma 2001]
Inhibitors (-) in Selenomonas ruminantium: ATP (transcription of pck gene is suppressed by) [Asanuma 2001]
KM in Selenomonas ruminantium: 0.46 mM for ADP (pH 7.0, 37°C) [Asanuma 2001]; 0.55 mM for phosphoenolpyruvate (pH 7.0, 37°C) [Asanuma 2001]
Subunits in Selenomonas ruminantium: monomer (1 * 60000, SDS-PAGE) [Asanuma 2001]
Molecular weight in Selenomonas ruminantium: 59570 Da (deduced from pck operon) [Asanuma 2001]; 59600 Da [Asanuma 2001]; 60000 Da (gel filtration) [Asanuma 2001]
pH optimum in Selenomonas ruminantium: 7 [Asanuma 2001]
pH range in Selenomonas ruminantium: 6-8.5 (half-maximal activity at pH 6.0 and pH 8.5) [Asanuma 2001]
Natural substrates and products in Vitis vinifera: ATP + oxaloacetate <=> ADP + phosphoenolpyruvate + CO2 (gluconeogenesis and anaplerotic reactions) [Lea 2001]; ATP + oxaloacetate <=> ADP + phosphoenolpyruvate + CO2 [Walker 2001]; ATP + oxaloacetate -> ADP + phosphoenolpyruvate + CO2 (carbon and nitrogen metabolism) [Walker 1999]
Substrates and products in Vitis vinifera: ATP + oxaloacetate <=> ADP + phosphoenolpyruvate + CO2 [Lea 2001]; ATP + oxaloacetate -> ADP + phosphoenolpyruvate + CO2 [Walker 1999]
Metals and ions in Vitis vinifera: Mn2+ (absolute requirement) [Lea 2001]
Inhibitors (-) in Vitis vinifera: D-fructose 1,6-bisphosphate [Lea 2001]; D-fructose 6-phosphate [Lea 2001]; dihydroxyacetone phosphate [Lea 2001]; Glycerate 3-phosphate [Lea 2001]; Mg2+ [Lea 2001]
Localisation in Vitis vinifera: cytosol [Lea 2001, Walker 2001, Walker 1999]; nucleus [Walker 1999]
Natural substrates and products in Corynebacterium glutamicum: ATP + oxaloacetate <=> ADP + phosphoenolpyruvate + CO2 (gluconeogenesis and anaplerotic reactions) [Lea 2001]; ATP + oxaloacetate <=> ADP + phosphoenolpyruvate + CO2 (first commmitted step of gluconeogenesis) [Delbaere 2004]
Substrates and products in Corynebacterium glutamicum: ATP + oxaloacetate <=> ADP + phosphoenolpyruvate + CO2 [Lea 2001, Delbaere 2004]
Metals and ions in Corynebacterium glutamicum: Mn2+ (absolute requirement) [Lea 2001]
Inhibitors (-) in Corynebacterium glutamicum: D-fructose 1,6-bisphosphate [Lea 2001]; D-fructose 6-phosphate [Lea 2001]; dihydroxyacetone phosphate [Lea 2001]; Glycerate 3-phosphate [Lea 2001]; Mg2+ [Lea 2001]; oxalate (competitive inhibitor) [Delbaere 2004]
Localisation in Corynebacterium glutamicum: cytosol [Lea 2001]
Natural substrates and products in Thermus thermophilus: ATP + oxaloacetate -> ? (the enzyme is neither regulatory nor inducible, the main function is catalyzing the synthesis of phosphoenopyruvate as a part of the gluconeogenetic pathway) [Yoshizaki 1979]
Substrates and products in Thermus thermophilus: ADP + phosphoenolpyruvate + CO2 -> ATP + oxaloacetate [Yoshizaki 1979]; ATP + oxaloacetate -> ADP + phosphoenolpyruvate + CO2 [Yoshizaki 1979]
KM in Thermus thermophilus: 0.03 mM for oxaloacetate [Yoshizaki 1979]; 0.04 mM for ADP [Yoshizaki 1979]; 0.04 mM for phosphoenolpyruvate [Yoshizaki 1979]; 0.08 mM for ATP [Yoshizaki 1979]
pH optimum in Thermus thermophilus: 6.5 (phosphoenolpyruvate formation, imidazole-HCl buffer) [Yoshizaki 1979]; 7.5 (phosphoenolpyruvate formation, Tris-HCl buffer) [Yoshizaki 1979]
Thermal stability in Thermus thermophilus: 80 °C (50 min, stable) [Yoshizaki 1979]; 90 °C (about 50% loss of activity after 20 min, about 90% loss of activity after 45 min) [Yoshizaki 1979]; 97 °C (complete inactivation after 5 min) [Yoshizaki 1979]
Crystal structure in Thermus thermophilus: oil-microbatch method, the unliganded form crystals belong to space group P2(1)2(1)2(1), with unit-cell parameters a = 64.7, b = 129.91 A, c = 173.39 A. The ATP-liganded crystals are nearly isomorphous to the unliganded crystals. They belong to space group P2(1)2(1)2(1), with unit cell parameters a = 64.07 A, b = 130.55 A, c = 174.2 A [Sugahara 2005]
Natural substrates and products in Sinorhizobium meliloti: ATP + oxaloacetate <=> ADP + phosphoenolpyruvate + CO2 (gluconeogenesis and anaplerotic reactions) [Lea 2001]; ATP + oxaloacetate <=> ADP + phosphoenolpyruvate + CO2 (acts in the metabolic pathways at the intersection of the glycolysis, the gluconeogenesis and the Krebs cycle, enzyme activity increases when cells are submitted to hypothermic stress) [Adt 2000]
Substrates and products in Sinorhizobium meliloti: ATP + oxaloacetate <=> ADP + phosphoenolpyruvate + CO2 [Lea 2001, Adt 2000]
Metals and ions in Sinorhizobium meliloti: Mn2+ (absolute requirement) [Lea 2001]
Inhibitors (-) in Sinorhizobium meliloti: D-fructose 1,6-bisphosphate [Lea 2001]; D-fructose 6-phosphate [Lea 2001]; dihydroxyacetone phosphate [Lea 2001]; Glycerate 3-phosphate [Lea 2001]; Mg2+ [Lea 2001]
Localisation in Sinorhizobium meliloti: cytosol [Lea 2001]
Natural substrates and products in Clusia aripoensis: ATP + oxaloacetate <=> ADP + phosphoenolpyruvate + CO2 (gluconeogenesis and anaplerotic reactions) [Lea 2001]; ATP + oxaloacetate <=> ADP + phosphoenolpyruvate + CO2 [Walker 2001]
Substrates and products in Clusia aripoensis: ATP + oxaloacetate <=> ADP + phosphoenolpyruvate + CO2 [Lea 2001]
Metals and ions in Clusia aripoensis: Mn2+ (absolute requirement) [Lea 2001]
Inhibitors (-) in Clusia aripoensis: D-fructose 1,6-bisphosphate [Lea 2001]; D-fructose 6-phosphate [Lea 2001]; dihydroxyacetone phosphate [Lea 2001]; Glycerate 3-phosphate [Lea 2001]; Mg2+ [Lea 2001]
Localisation in Clusia aripoensis: cytosol [Lea 2001, Walker 2001]
Natural substrates and products in Alternanthera pungens: ATP + oxaloacetate <=> ADP + phosphoenolpyruvate + CO2 [Chinthapalli 2000]
Metals and ions in Alternanthera pungens: Mg2+ (0.05 mM bicarbonate, Km 1.20 mM, 10 mM bicarbonate Km 0.42 mM) [Chinthapalli 2000]
Activators (+) in Alternanthera pungens: D-Glucose-6-phosphate [Chinthapalli 2000]
Inhibitors (-) in Alternanthera pungens: malate [Chinthapalli 2000]
Ki in Alternanthera pungens: 0.015 mM for malate (pH 7.3, 37°C, 0.05 mM bicarbonate) [Chinthapalli 2000]; 0.07 mM for malate (pH 7.3, 37°C, 10 mM bicarbonate) [Chinthapalli 2000]
KM in Alternanthera pungens: 0.28 mM for phosphoenolpyruvate (pH 7.3, 37°C, 0.05 mM bicarbonate) [Chinthapalli 2000]; 0.62 mM for phosphoenolpyruvate (pH 7.3, 37°C, 10 mM bicarbonate) [Chinthapalli 2000]
Specific activity in Alternanthera pungens: 40.5 µmol/min/mg [Chinthapalli 2000]
Storage in Alternanthera pungens: -196°C, stored in 50% glycerol in liquid nitrogen, stable for more than 3 months [Chinthapalli 2000]
Natural substrates and products in Solanum lycopersicum: ATP + oxaloacetate <=> ADP + phosphoenolpyruvate + CO2 [Bahrami 2001]; ATP + oxaloacetate <=> ADP + phosphoenolpyruvate + CO2 (carbon and nitrogen metabolism) [Walker 1999]
Substrates and products in Solanum lycopersicum: ATP + oxaloacetate <=> ADP + phosphoenolpyruvate + CO2 [Walker 1999]
Localisation in Solanum lycopersicum: cytoplasm [Bahrami 2001]; cytosol [Walker 1999]; nucleus [Walker 1999]
Molecular weight in Solanum lycopersicum: 73500 Da (predicted from cDNA, Western blotting) [Bahrami 2001]; 74000 Da (Western blotting) [Bahrami 2001]
Cloning in Solanum lycopersicum: cDNA [Bahrami 2001]
Metals and ions in Oryza sativa: Mg2+ [Fukayama 2006]
Source tissue in Oryza sativa: leaf [Fukayama 2006]; OsPPCK1 are highly expressed in roots and at low levels in other organs [Fukayama 2006]; OsPPCK3 is highly expressed in roots and at low levels in other organs [Fukayama 2006]; root (strong expression) [Fukayama 2006]; stem [Fukayama 2006]
Post-translational modification in Oryza sativa: phosphoprotein [Fukayama 2006]
pH optimum in Oryza sativa: 7.8 [Fukayama 2006]
Temperature optimum in Oryza sativa: 30 °C (assay at) [Fukayama 2006]
Natural substrates and products in Anaerobiospirillum succiniproducens / Clusia minor / Coleus scutellarioides / Cupriavidus necator / Digitaria sanguinalis / Rhodopseudomonas palustris / Staphylococcus aureus / Tillandsia fasciculata / Urochloa panicoides: ATP + oxaloacetate <=> ADP + phosphoenolpyruvate + CO2 (gluconeogenesis and anaplerotic reactions) [Lea 2001]
Substrates and products in Anaerobiospirillum succiniproducens / Clusia minor / Coleus scutellarioides / Cupriavidus necator / Digitaria sanguinalis / Rhodopseudomonas palustris / Staphylococcus aureus / Tillandsia fasciculata / Urochloa panicoides: ATP + oxaloacetate <=> ADP + phosphoenolpyruvate + CO2 [Lea 2001]
Metals and ions in Anaerobiospirillum succiniproducens / Clusia minor / Coleus scutellarioides / Cupriavidus necator / Digitaria sanguinalis / Rhodopseudomonas palustris / Staphylococcus aureus / Tillandsia fasciculata / Urochloa panicoides: Mn2+ (absolute requirement) [Lea 2001]
Inhibitors (-) in Anaerobiospirillum succiniproducens / Clusia minor / Coleus scutellarioides / Cupriavidus necator / Digitaria sanguinalis / Rhodopseudomonas palustris / Staphylococcus aureus / Tillandsia fasciculata / Urochloa panicoides: D-fructose 1,6-bisphosphate [Lea 2001]; D-fructose 6-phosphate [Lea 2001]; dihydroxyacetone phosphate [Lea 2001]; Glycerate 3-phosphate [Lea 2001]; Mg2+ [Lea 2001]
Localisation in Anaerobiospirillum succiniproducens / Clusia minor / Coleus scutellarioides / Cupriavidus necator / Digitaria sanguinalis / Rhodopseudomonas palustris / Staphylococcus aureus / Tillandsia fasciculata / Urochloa panicoides: cytosol [Lea 2001]
Natural substrates and products in Ananas comosus: ATP + oxaloacetate <=> ADP + phosphoenolpyruvate + CO2 (gluconeogenesis and anaplerotic reactions) [Lea 2001]
Substrates and products in Ananas comosus: ATP + oxaloacetate <=> ADP + phosphoenolpyruvate + CO2 [Lea 2001]
Metals and ions in Ananas comosus: Mn2+ (absolute requirement) [Lea 2001]
Inhibitors (-) in Ananas comosus: D-fructose 1,6-bisphosphate [Lea 2001]; D-fructose 6-phosphate [Lea 2001]; dihydroxyacetone phosphate [Lea 2001]; Glycerate 3-phosphate [Lea 2001]; Mg2+ [Lea 2001]
Localisation in Ananas comosus: cytosol [Lea 2001]
Natural substrates and products in Ruminococcus flavefaciens: ATP + oxaloacetate <=> ADP + phosphoenolpyruvate + CO2 (gluconeogenesis and anaplerotic reactions) [Lea 2001]
Substrates and products in Ruminococcus flavefaciens: ATP + oxaloacetate <=> ADP + phosphoenolpyruvate + CO2 [Lea 2001]
Metals and ions in Ruminococcus flavefaciens: Mn2+ (absolute requirement) [Lea 2001]
Inhibitors (-) in Ruminococcus flavefaciens: dihydroxyacetone phosphate [Lea 2001]; fructose 1,6-bisphosphate [Lea 2001]; fructose 6-phosphate [Lea 2001]; Glycerate 3-phosphate [Lea 2001]; Mg2+ [Lea 2001]
Localisation in Ruminococcus flavefaciens: cytosol [Lea 2001]
Natural substrates and products in Udotea flabellum: ATP + oxaloacetate <=> ADP + phosphoenolpyruvate + CO2 (gluconeogenesis and anaplerotic reactions) [Lea 2001]
Substrates and products in Udotea flabellum: ATP + oxaloacetate <=> ADP + phosphoenolpyruvate + CO2 [Lea 2001]
Metals and ions in Udotea flabellum: Mn2+ (absolute requirement) [Lea 2001]
Inhibitors (-) in Udotea flabellum: D-fructose 1,6-bisphosphate [Lea 2001]; D-fructose 6-phosphate [Lea 2001]; dihydroxyacetone phosphate [Lea 2001]; Glycerate 3-phosphate [Lea 2001]; Mg2+ [Lea 2001]
Localisation in Udotea flabellum: cytosol [Lea 2001]

Enzyme: EC 4.1.1.49: phosphoenolpyruvate carboxykinase (ATP).
Protein in Megathyrsus maximus: guinea grass [Lea 2001, Chen 2002]; Jacq. [Walker 1999]
Names used in Megathyrsus maximus: PEPCK [Lea 2001, Chen 2002, Walker 1999]; phosphoenolpyruvate carboxykinase [Lea 2001, Chen 2002, Walker 1999]; PEPCK-ATP [Chen 2002]
Protein in Trypanosoma brucei: studied in [Hunt 1995, Ravanal 2003]
Names used in Trypanosoma brucei: ATP-dependent phosphoenolpyruvate(PEP)carboxykinase [Ravanal 2003]; phosphoenolpyruvate carboxykinase [Ravanal 2003]; phosphoenolpyruvate(PEP)carboxykinase (GTP/ATP:oxaloacetate carboxy-lyase (transphosphorylating)EC 4.1.1.32/49) [Ravanal 2003]
Protein in Cucumis sativus: studied in [Walker 1995, Chen 2004]; cucumber [Lea 2001, Walker 2001]; cucumber, L.cv. Masterpiece [Walker 1999]
Names used in Cucumis sativus: PEPCK [Lea 2001, Walker 2001, Walker 1999, Chen 2004]; phosphoenolpyruvate carboxykinase [Lea 2001, Walker 2001, Walker 1999]
Protein in Zea mays: maize [Lea 2001]; maize, corn [Walker 2001]; maize, L. cv H511 [Wingler 1999]
Names used in Zea mays: PEP carboxylase kinase [Lea 2001]; PEPCK [Lea 2001, Walker 2001, Wingler 1999]; phosphoenolpyruvate carboxykinase [Lea 2001, Walker 2001, Wingler 1999]
Protein in Salinivibrio costicola: studied in [Salvarrey 1989]
Protein in Ruminococcus albus: pck (B3Y6D3) (strain ATCC27210[T]) [Asanuma 2009]
Names used in Ruminococcus albus: PCK [Asanuma 2009]; phosphoenolpyruvate carboxykinase [Asanuma 2009]
Protein in Selenomonas ruminantium: pckA (O83023) [Asanuma 2001]
Names used in Selenomonas ruminantium: PCK [Asanuma 2001]; phosphoenolpyruvate carboxykinase [Asanuma 2001]
Protein in Vitis vinifera: grape [Lea 2001, Walker 2001]; grape, L. cv. Pinot Noir [Walker 1999]
Names used in Vitis vinifera: PEPCK [Lea 2001, Walker 2001, Walker 1999]; phosphoenolpyruvate carboxykinase [Lea 2001, Walker 2001, Walker 1999]
Protein in Corynebacterium glutamicum: studied in [Lea 2001, Delbaere 2004]
Names used in Corynebacterium glutamicum: PEPCK [Lea 2001]; phosphoenolpyruvate carboxykinase [Lea 2001, Delbaere 2004]; ATP-oxaloacetate carboxylase (transphosphorylating) [Delbaere 2004]; PCK [Delbaere 2004]
Protein in Thermus thermophilus: studied in [Yoshizaki 1979]; pckA (Q5SLL5) [Sugahara 2005]
Protein in Sinorhizobium meliloti: studied in [Lea 2001]; synonym Rhizobium meliloti, wild-type strain M5N1 [Adt 2000]
Names used in Sinorhizobium meliloti: PEPCK [Lea 2001, Adt 2000]; phosphoenolpyruvate carboxykinase [Lea 2001, Adt 2000]; phosphoenolpyruvate carboxykinase ATP-dependent [Adt 2000]
Protein in Clusia aripoensis: studied in [Lea 2001, Walker 2001]
Names used in Clusia aripoensis: PEPCK [Lea 2001, Walker 2001]; phosphoenolpyruvate carboxykinase [Lea 2001, Walker 2001]
Protein in Alternanthera pungens: studied in [Chinthapalli 2000]
Names used in Alternanthera pungens: PEPC [Chinthapalli 2000]; phosphoenolpyruvate carboxykinase [Chinthapalli 2000]
Protein in Solanum lycopersicum: tomato, cv. Ailsa Craig and cv. Gold Star [Bahrami 2001]; tomato, Mill cv. Gold Star [Walker 1999]
Names used in Solanum lycopersicum: PEPCK [Bahrami 2001, Walker 1999]; phosphoenolpyruvate carboxykinase [Bahrami 2001, Walker 1999]
Protein in Oryza sativa: studied in [Fukayama 2006]
Names used in Oryza sativa: OsPPCK1 [Fukayama 2006]; OsPPCK3 [Fukayama 2006]; PPCK [Fukayama 2006]
Protein in Anaerobiospirillum succiniproducens / Clusia minor / Coleus scutellarioides / Cupriavidus necator / Digitaria sanguinalis / Rhodopseudomonas palustris / Staphylococcus aureus / Tillandsia fasciculata / Urochloa panicoides: studied in [Lea 2001]
Names used in Anaerobiospirillum succiniproducens / Clusia minor / Coleus scutellarioides / Cupriavidus necator / Digitaria sanguinalis / Rhodopseudomonas palustris / Staphylococcus aureus / Tillandsia fasciculata / Urochloa panicoides: PEPCK [Lea 2001]; phosphoenolpyruvate carboxykinase [Lea 2001]
Protein in Ananas comosus: pineapple [Lea 2001]
Names used in Ananas comosus: PEPCK [Lea 2001]; phosphoenolpyruvate carboxykinase [Lea 2001]
Protein in Ruminococcus flavefaciens: studied in [Lea 2001]
Names used in Ruminococcus flavefaciens: PEPCK [Lea 2001]; phosphoenolpyruvate carboxykinase [Lea 2001]
Protein in Udotea flabellum: marine macroscopic green alga [Lea 2001]
Names used in Udotea flabellum: PEPCK [Lea 2001]; phosphoenolpyruvate carboxykinase [Lea 2001]

References:
[Yoshizaki 1979] Yoshizaki, F.; Imahori, K. Properties of phosphoenolpyruvate carboxykinase of an extreme thermophile, Thermus thermophilus HB8 (1979), Agric. Biol. Chem., 43, 397-399.
[Walker 1995] Walker, R.P.; Leegood, R.C. Purification, and phosphorylation in vivo and in vitro, of phosphoenolpyruvate carboxykinase from cucumber cotyledons (1995), FEBS Lett., 362, 70-74.
[Hunt 1995] Hunt, M.; Köhler, P. Purification and characterization of phosphoenolpyruvate carboxykinase from Trypanosoma brucei (1995), Biochim. Biophys. Acta, 1249, 15-22.
[Salvarrey 1989] Salvarrey, M.S.; Cannata, J.J.B.; Cazzulo, J.J. Phosphoenolpyruvate carboxykinase from the moderate halophile Vibrio costicola (1989), Biochem. J., 260, 221-230.
[Asanuma 2001] Asanuma, N.; Hino, T. Molecular characterization, enzyme properties and transcriptional regulation of phosphoenolpyruvate carboxykinase and pyruvate kinase in a ruminal bacterium, Selenomonas ruminantium (2001), Microbiology, 147, 681-690.
[Lea 2001] Lea, P.J.; Chen, Z.H.; Leegood, R.C.; Walker, R.P. Does phosphoenolpyruvate carboxykinase have a role in both amino acid and carbohydrate metabolism? (2001), Amino Acids, 20, 225-241.
[Delbaere 2004] Delbaere, L.T.J.; Sudom, A.M.; Prasad, L.; Leduc, Y.; Goldie, H. Structure/function studies of phosphoryl transfer by phosphoenolpyruvate carboxykinase (2004), Biochim. Biophys. Acta, 1697, 271-278.
[Adt 2000] Adt, I.; Courtois, B.; Courtois, J. Increase of the ATP-dependent phosphoenolpyruvate carboxykinase activity in Sinorhizobium meliloti (Rhizobium meliloti) during hypothermic environmental conditions (2000), Int. J. Food Microbiol., 55, 69-72.
[Walker 2001] Walker, R.P.; Chen, Z.H.; Johnson, K.E.; Famiani, F.; Tecsi, L.; Leegood, R.C. Using immunohistochemistry to study plant metabolism: the examples of its use in the localization of amino acids in plant tissues, and of phosphoenolpyruvate carboxykinase and its possible role in pH regulation (2001), J. Exp. Bot., 52, 565-576.
[Ravanal 2003] Ravanal, M.C.; Goldie, H.; Cardemil, E. Thermal stability of phosphoenolpyruvate carboxykinases from Escherichia coli, Trypanosoma brucei, and Saccharomyces cerevisiae (2003), J. Protein Chem., 22, 311-315.
[Chinthapalli 2000] Chinthapalli, B.; Raghavan, C.; Blasing, O.; Westhoff, P.; Raghavendra, A.S. Phosphoenolpyruvate carboxylase purified from leaves of C3, C4, and C3-C4 intermediate species of Alternanthera: Properties at limiting and saturating bicarbonate (2000), Photosynthetica, 38, 415-419.
[Bahrami 2001] Bahrami, A.R.; Chen, Z.H.; Walker, R.P.; Leegood, R.C.; Grav, J.E. Ripening-related occurrence of phosphoenolpyruvate carboxykinase in tomato fruit (2001), Plant Mol. Biol., 47, 499-506.
[Wingler 1999] Wingler, A.; Walker, R.P.; Chen, Z.H.; Leegood, R.C. Phosphoenolpyruvate carboxykinase is involved in the decarboxylation of aspartate in the bundle sheath of maize (1999), Plant Physiol., 120, 539-546.
[Chen 2002] Chen, Z.H.; Walker, R.P.; Acheson, R.M.; Leegood, R.C. Phosphoenolpyruvate carboxykinase assayed at physiological concentrations of metal ions has a high affinity for CO2 (2002), Plant Physiol., 128, 160-164.
[Walker 1999] Walker, R.P.; Chen, Z.H.; Tecsi, L.I.; Famiani, F.; Lea, P.J.; Leegood, R.C. Phosphoenolpyruvate carboxykinase plays a role in interactions of carbon and nitrogen metabolism during grape seed development (1999), Planta, 210, 9-18.
[Sugahara 2005] Sugahara, M.; Ohshima, N.; Ukita, Y.; Kunishima, N. Structure of ATP-dependent phosphoenolpyruvate carboxykinase from Thermus thermophilus HB8 showing the structural basis of induced fit and thermostability (2005), Acta Crystallogr. Sect. D, 61, 1500-1507.
[Chen 2004] Chen, Z.H.; Walker, R.P.; Tecsi, L.I.; Lea, P.J.; Leegood, R.C. Phosphoenolpyruvate carboxykinase in cucumber plants is increased both by ammonium and by acidification, and is present in the phloem (2004), Planta, 219, 48-58.
[Fukayama 2006] Fukayama, H.; Tamai, T.; Taniguchi, Y.; Sullivan, S.; Miyao, M.; Nimmo, H.G. Characterization and functional analysis of phosphoenolpyruvate carboxylase kinase genes in rice (2006), Plant J., 47, 258-268.
[Asanuma 2009] Asanuma, N.; Yoshizawa, K.; Kanada, K.; Hino, T. Molecular and biochemical characterization of phosphoenolpyruvate carboxykinase in the ruminal bacterium Ruminococcus albus (2009), Curr. Microbiol., 58, 416-420.